Schematic summary of mechanisms underlying VRCZ-induced skin cancer
Voriconazole-induced photocarcinogenesis is promoted by aryl hydrocarbon receptor-dependent COX-2 upregulation. Shigeki Ikeya, et al. Sci Rep. 2018;8:5050. PMC5864729, Figure 6

Schematic summary of mechanisms underlying VRCZ-induced skin cancer. VRCZ metabolites plus UVA generated reactive oxygen species and resultant DNA damage of the epidermis, but did not induce substantial apoptosis in human keratinocytes (KCs). VRCZ per se stimulates aryl hydrocarbon receptor (AhR) and upregulates COX-2 in an AhR-ARNT dependent manner of the classical (genomic) pathway. AhR, aryl hydrocarbon receptor; ARNT, AhR nuclear translocator; CYP, cytochrome P450; P-VNO, photo-modified-VNO; VNO, Voriconazole N-oxide; VRCZ, voriconazole; XRE, xenobiotic responsive element.

Candidate Homo sapiens genes, from OCR of the figure and alias matching: AHR, ARNT, CYP1A1
